Possible Homo sapiens genes, matched automatically to the figure's text: ULK1, ATG7, ATG5

Caption: Alternative (non-canonical) autophagy. (A) Rab9-dependent mitophagy is not dependent on ATG5/ATG7 and LC3, which are required for canonical autophagy, including PINK1/Parkin-mediated mitophagy. Rab9-dependent autophagy is mediated by ULK1, Rab9, Rip1, and dynamin-related protein 1 (Drp1) in the heart. (B) Endosomal pathway. Mitochondria ubiquitinated by Parkin are also eliminated by the endosome pathway. A ubiquitinated mitochondrion is captured by ESCRT complexes on the Rab5 positive early endosome and, after its maturation, the endosome fuses with the lysosome for degradation. (C) Mitochondrial-derived vesicles (MDVs). Mitochondria labeled by the PINK1/Parkin pathway are also subjected to MDVs-dependent elimination.
Paper: Molecular Signaling to Preserve Mitochondrial Integrity against Ischemic Stress in the Heart: Rescue or Remove Mitochondria in Danger. Justin D. Yu, et al. Cells. 2021 Dec;10(12):3330. PMC8699551, F5
Pathway figure: Molecular Signaling to Preserve Mitochondrial Integrity against Ischemic Stress in the Heart: Rescue or Remove Mitochondria in Danger
